Organism: Escherichia fergusonii (strain ATCC 35469 / DSM 13698 / CCUG 18766 / IAM 14443 / JCM 21226 / LMG 7866 / NBRC 102419 / NCTC 12128 / CDC 0568-73)

Sub-pathway: protein N(6)-(lipoyl)lysine from octanoyl-[acyl-carrier-protein]
Step 2 of 2: Lipoyl synthase, gene lipA (EFER_2476), UniProt B7LLI3, EC 2.8.1.8
  [[Fe-S] cluster scaffold protein carrying a second [4Fe-4S](2+) cluster] + N(6)-octanoyl-L-lysyl-[protein] + 2 oxidized [2Fe-2S]-[ferredoxin] + 2 S-adenosyl-L-methionine + 4 H(+) = [[Fe-S] cluster scaffold protein] + N(6)-[(R)-dihydrolipoyl]-L-lysyl-[protein] + 4 Fe(3+) + 2 hydrogen sulfide + 2 5'-deoxyadenosine + 2 L-methionine + 2 reduced [2Fe-2S]-[ferredoxin] [RHEA:16585]
  Cofactors: [4Fe-4S] cluster
  Location: Cytoplasm
  Function: Catalyzes the radical-mediated insertion of two sulfur atoms into the C-6 and C-8 positions of the octanoyl moiety bound to the lipoyl domains of lipoate-dependent enzymes, thereby converting the octanoylated domains into lipoylated derivatives.
  Evidence for the pathway: by sequence model

Pathway: protein lipoylation via endogenous pathway (protein modification) in Escherichia fergusonii (strain ATCC 35469 / DSM 13698 / CCUG 18766 / IAM 14443 / JCM 21226 / LMG 7866 / NBRC 102419 / NCTC 12128 / CDC 0568-73).
